Furaldehyde (part 9 of 9)
Homo sapiens, Comparative Toxicogenomics Database, MeSH D005662

- [Sodium Chloride co-treated with Furaldehyde] results in decreased expression of and affects the localization of SYPL1 protein (PMID 38598786)
- [Sodium Chloride co-treated with Furaldehyde] results in increased expression of SYPL1 protein (PMID 38598786)
- [Sodium Chloride co-treated with Furaldehyde] results in decreased expression of and affects the localization of TACSTD2 protein (PMID 38598786)
- [Furaldehyde co-treated with pyrogallol 1,3-dimethyl ether] results in increased expression of TAF15 protein (PMID 38598786)
- [Sodium Chloride co-treated with Furaldehyde] results in decreased expression of and affects the localization of TAF15 protein (PMID 38598786)
- [Sodium Chloride co-treated with Furaldehyde] results in increased expression of TAF15 protein (PMID 38598786)
- [pyrogallol 1,3-dimethyl ether co-treated with Furaldehyde] results in increased expression of and affects the localization of TAGLN protein (PMID 38598786)
- [Sodium Chloride co-treated with Furaldehyde] results in decreased expression of and affects the localization of TAGLN protein (PMID 38598786)
- [Sodium Chloride co-treated with Furaldehyde] results in increased expression of TAGLN protein (PMID 38598786)
- [Sodium Chloride co-treated with Furaldehyde] results in increased expression of TAGLN2 protein (PMID 38598786)
- [Sodium Chloride co-treated with Furaldehyde] results in increased expression of and affects the localization of TALDO1 protein (PMID 38598786)
- [pyrogallol 1,3-dimethyl ether co-treated with Furaldehyde] results in increased expression of and affects the localization of TARS1 protein (PMID 38598786)
- [Sodium Chloride co-treated with Furaldehyde] results in increased expression of and affects the localization of TARS1 protein (PMID 38598786)
- [Sodium Chloride co-treated with Furaldehyde] results in decreased expression of and affects the localization of TAX1BP3 protein (PMID 38598786)
- [Sodium Chloride co-treated with Furaldehyde] results in increased expression of TAX1BP3 protein (PMID 38598786)
- [Sodium Chloride co-treated with Furaldehyde] results in decreased expression of and affects the localization of TBCB protein (PMID 38598786)
- [Sodium Chloride co-treated with Furaldehyde] results in increased expression of and affects the localization of TCP1 protein (PMID 38598786)
- [Sodium Chloride co-treated with Furaldehyde] results in decreased expression of TES protein (PMID 38598786)
- [Sodium Chloride co-treated with Furaldehyde] results in decreased expression of and affects the localization of TFG protein (PMID 38598786)
- [Sodium Chloride co-treated with Furaldehyde] results in increased expression of TFG protein (PMID 38598786)
- [pyrogallol 1,3-dimethyl ether co-treated with Furaldehyde] results in decreased expression of and affects the localization of TGM1 protein (PMID 38598786)
- [Sodium Chloride co-treated with Furaldehyde] results in decreased expression of and affects the localization of TGM1 protein (PMID 38598786)
- [Sodium Chloride co-treated with Furaldehyde] results in decreased expression of TGM1 protein (PMID 38598786)
- [pyrogallol 1,3-dimethyl ether co-treated with Furaldehyde] results in increased expression of and affects the localization of THRAP3 protein (PMID 38598786)
- [Sodium Chloride co-treated with Furaldehyde] results in decreased expression of and affects the localization of THRAP3 protein (PMID 38598786)
- [Sodium Chloride co-treated with Furaldehyde] results in increased expression of THRAP3 protein (PMID 38598786)
- [Sodium Chloride co-treated with Furaldehyde] results in decreased expression of and affects the localization of TIAL1 protein (PMID 38598786)
- [Furaldehyde co-treated with pyrogallol 1,3-dimethyl ether] results in decreased expression of TJP2 protein (PMID 38598786)
- [pyrogallol 1,3-dimethyl ether co-treated with Furaldehyde] results in decreased expression of and affects the localization of TJP2 protein (PMID 38598786)
- [Sodium Chloride co-treated with Furaldehyde] results in increased expression of and affects the localization of TKT protein (PMID 38598786)
- [Sodium Chloride co-treated with Furaldehyde] results in increased expression of TKT protein (PMID 38598786)
- [Furaldehyde co-treated with pyrogallol 1,3-dimethyl ether] results in decreased expression of TLN1 protein (PMID 38598786)
- [Sodium Chloride co-treated with Furaldehyde] results in decreased expression of and affects the localization of TLN1 protein (PMID 38598786)
- [Sodium Chloride co-treated with Furaldehyde] results in increased expression of and affects the localization of TMED10 protein (PMID 38598786)
- [Sodium Chloride co-treated with Furaldehyde] results in increased expression of and affects the localization of TMED2 protein (PMID 38598786)
- [Sodium Chloride co-treated with Furaldehyde] results in increased expression of TMEM109 protein (PMID 38598786)
- [Sodium Chloride co-treated with Furaldehyde] results in increased expression of and affects the localization of TMEM40 protein (PMID 38598786)
- [Sodium Chloride co-treated with Furaldehyde] results in increased expression of TMOD3 protein (PMID 38598786)
- [Sodium Chloride co-treated with Furaldehyde] results in increased expression of TMPO protein (PMID 38598786)
- [Furaldehyde co-treated with pyrogallol 1,3-dimethyl ether] results in decreased expression of TMSB4X protein (PMID 38598786)
- [Sodium Chloride co-treated with Furaldehyde] results in decreased expression of and affects the localization of TMSB4X protein (PMID 38598786)
- [pyrogallol 1,3-dimethyl ether co-treated with Furaldehyde] results in decreased expression of and affects the localization of TNKS1BP1 protein (PMID 38598786)
- [Sodium Chloride co-treated with Furaldehyde] results in decreased expression of and affects the localization of TNKS1BP1 protein (PMID 38598786)
- [pyrogallol 1,3-dimethyl ether co-treated with Furaldehyde] results in decreased expression of and affects the localization of TNS4 protein (PMID 38598786)
- [Sodium Chloride co-treated with Furaldehyde] results in decreased expression of and affects the localization of TNS4 protein (PMID 38598786)
- [Furaldehyde co-treated with pyrogallol 1,3-dimethyl ether] results in increased expression of TOLLIP protein (PMID 38598786)
- [Sodium Chloride co-treated with Furaldehyde] results in decreased expression of and affects the localization of TOLLIP protein (PMID 38598786)
- [Sodium Chloride co-treated with Furaldehyde] results in increased expression of TOLLIP protein (PMID 38598786)
- [pyrogallol 1,3-dimethyl ether co-treated with Furaldehyde] results in decreased expression of and affects the localization of TOM1 protein (PMID 38598786)
- [Sodium Chloride co-treated with Furaldehyde] results in decreased expression of and affects the localization of TOM1 protein (PMID 38598786)
- [Sodium Chloride co-treated with Furaldehyde] results in increased expression of TOM1 protein (PMID 38598786)
- [pyrogallol 1,3-dimethyl ether co-treated with Furaldehyde] results in decreased expression of and affects the localization of TOM1L2 protein (PMID 38598786)
- [Sodium Chloride co-treated with Furaldehyde] results in decreased expression of and affects the localization of TOM1L2 protein (PMID 38598786)
- [Sodium Chloride co-treated with Furaldehyde] results in increased expression of TOMM40 protein (PMID 38598786)
- [Sodium Chloride co-treated with Furaldehyde] results in decreased expression of TOMM70 protein (PMID 38598786)
- [Sodium Chloride co-treated with Furaldehyde] results in increased expression of and affects the localization of TOP1 protein (PMID 38598786)
- [Sodium Chloride co-treated with Furaldehyde] results in increased expression of and affects the localization of TP53I3 protein (PMID 38598786)
- [Sodium Chloride co-treated with Furaldehyde] results in increased expression of TP53I3 protein (PMID 38598786)
- [Sodium Chloride co-treated with Furaldehyde] results in decreased expression of and affects the localization of TPD52L2 protein (PMID 38598786)
- [pyrogallol 1,3-dimethyl ether co-treated with Furaldehyde] results in increased expression of and affects the localization of TPI1 protein (PMID 38598786)
- [Sodium Chloride co-treated with Furaldehyde] results in increased expression of and affects the localization of TPI1 protein (PMID 38598786)
- [pyrogallol 1,3-dimethyl ether co-treated with Furaldehyde] results in decreased expression of and affects the localization of TPM3 protein (PMID 38598786)
- [Sodium Chloride co-treated with Furaldehyde] results in decreased expression of and affects the localization of TPM3 protein (PMID 38598786)
- [Sodium Chloride co-treated with Furaldehyde] results in increased expression of TPM3 protein (PMID 38598786)
- [Furaldehyde co-treated with pyrogallol 1,3-dimethyl ether] results in decreased expression of TPP2 protein (PMID 38598786)
- [pyrogallol 1,3-dimethyl ether co-treated with Furaldehyde] results in increased expression of and affects the localization of TPP2 protein (PMID 38598786)
- [Sodium Chloride co-treated with Furaldehyde] results in increased expression of and affects the localization of TPP2 protein (PMID 38598786)
- [Sodium Chloride co-treated with Furaldehyde] results in increased expression of and affects the localization of TPT1P8 protein (PMID 38598786)
- [Sodium Chloride co-treated with Furaldehyde] results in increased expression of TPT1P8 protein (PMID 38598786)
- [Sodium Chloride co-treated with Furaldehyde] results in decreased expression of and affects the localization of TRA2B protein (PMID 38598786)
- [Sodium Chloride co-treated with Furaldehyde] results in increased expression of and affects the localization of TRAP1 protein (PMID 38598786)
- [Sodium Chloride co-treated with Furaldehyde] results in increased expression of and affects the localization of TRIM28 protein (PMID 38598786)
- [Sodium Chloride co-treated with Furaldehyde] results in increased expression of TRIM29 protein (PMID 38598786)
- [pyrogallol 1,3-dimethyl ether co-treated with Furaldehyde] results in decreased expression of and affects the localization of TRIP6 protein (PMID 38598786)
- [Sodium Chloride co-treated with Furaldehyde] results in decreased expression of and affects the localization of TRIP6 protein (PMID 38598786)
- [Sodium Chloride co-treated with Furaldehyde] results in decreased expression of and affects the localization of TRPM4 protein (PMID 38598786)
- [Sodium Chloride co-treated with Furaldehyde] results in decreased expression of and affects the localization of TSC22D2 protein (PMID 38598786)
- [Sodium Chloride co-treated with Furaldehyde] results in decreased expression of TSC22D2 protein (PMID 38598786)
- [Sodium Chloride co-treated with Furaldehyde] results in decreased expression of and affects the localization of TSG101 protein (PMID 38598786)
- [Sodium Chloride co-treated with Furaldehyde] results in decreased expression of TTLL12 protein (PMID 38598786)
- [Sodium Chloride co-treated with Furaldehyde] results in decreased expression of TUBA4A protein (PMID 38598786)
- [Sodium Chloride co-treated with Furaldehyde] results in increased expression of and affects the localization of TUBA4A protein (PMID 38598786)
- [Sodium Chloride co-treated with Furaldehyde] results in decreased expression of TUBB protein (PMID 38598786)
- [Sodium Chloride co-treated with Furaldehyde] results in increased expression of and affects the localization of TUBB protein (PMID 38598786)
- [Sodium Chloride co-treated with Furaldehyde] results in decreased expression of TUFM protein (PMID 38598786)
- [Sodium Chloride co-treated with Furaldehyde] results in increased expression of and affects the localization of TUFM protein (PMID 38598786)
- [pyrogallol 1,3-dimethyl ether co-treated with Furaldehyde] results in increased expression of and affects the localization of TWF1 protein (PMID 38598786)
- [Sodium Chloride co-treated with Furaldehyde] results in increased expression of and affects the localization of TXN protein (PMID 38598786)
- [Sodium Chloride co-treated with Furaldehyde] results in increased expression of TXNDC17 protein (PMID 38598786)
- [Sodium Chloride co-treated with Furaldehyde] results in increased expression of TXNDC5 protein (PMID 38598786)
- [pyrogallol 1,3-dimethyl ether co-treated with Furaldehyde] results in increased expression of and affects the localization of TYMP protein (PMID 38598786)
- [Sodium Chloride co-treated with Furaldehyde] results in increased expression of and affects the localization of TYMP protein (PMID 38598786)
- [Sodium Chloride co-treated with Furaldehyde] results in increased expression of TYMP protein (PMID 38598786)
- [Sodium Chloride co-treated with Furaldehyde] results in decreased expression of and affects the localization of U2AF2 protein (PMID 38598786)
- [pyrogallol 1,3-dimethyl ether co-treated with Furaldehyde] results in decreased expression of and affects the localization of UACA protein (PMID 38598786)
- [Sodium Chloride co-treated with Furaldehyde] results in decreased expression of and affects the localization of UACA protein (PMID 38598786)
- [pyrogallol 1,3-dimethyl ether co-treated with Furaldehyde] results in increased expression of and affects the localization of UBA1 protein (PMID 38598786)
- [Sodium Chloride co-treated with Furaldehyde] results in increased expression of and affects the localization of UBA1 protein (PMID 38598786)
- [Sodium Chloride co-treated with Furaldehyde] results in decreased expression of UBA6 protein (PMID 38598786)
- [Sodium Chloride co-treated with Furaldehyde] results in increased expression of and affects the localization of UBE2K protein (PMID 38598786)
- [Sodium Chloride co-treated with Furaldehyde] results in increased expression of UBE2K protein (PMID 38598786)
- [Sodium Chloride co-treated with Furaldehyde] results in increased expression of and affects the localization of UBE2L3 protein (PMID 38598786)
- [Sodium Chloride co-treated with Furaldehyde] results in decreased expression of and affects the localization of UBE2M protein (PMID 38598786)
- [Sodium Chloride co-treated with Furaldehyde] results in increased expression of UBE2N protein (PMID 38598786)
- [Sodium Chloride co-treated with Furaldehyde] results in decreased expression of and affects the localization of UBQLN2 protein (PMID 38598786)
- [Sodium Chloride co-treated with Furaldehyde] results in decreased expression of UBR4 protein (PMID 38598786)
- [Sodium Chloride co-treated with Furaldehyde] results in increased expression of and affects the localization of UBR4 protein (PMID 38598786)
- [pyrogallol 1,3-dimethyl ether co-treated with Furaldehyde] results in decreased expression of and affects the localization of UCHL3 protein (PMID 38598786)
- [Sodium Chloride co-treated with Furaldehyde] results in increased expression of and affects the localization of UCHL3 protein (PMID 38598786)
- [pyrogallol 1,3-dimethyl ether co-treated with Furaldehyde] results in increased expression of and affects the localization of UGP2 protein (PMID 38598786)
- [Sodium Chloride co-treated with Furaldehyde] results in increased expression of and affects the localization of UGP2 protein (PMID 38598786)
- [Sodium Chloride co-treated with Furaldehyde] results in increased expression of UGP2 protein (PMID 38598786)
- [pyrogallol 1,3-dimethyl ether co-treated with Furaldehyde] results in decreased expression of and affects the localization of UNC45A protein (PMID 38598786)
- [Sodium Chloride co-treated with Furaldehyde] results in decreased expression of UNC45A protein (PMID 38598786)
- [Sodium Chloride co-treated with Furaldehyde] results in increased expression of and affects the localization of UNC45A protein (PMID 38598786)
- [Sodium Chloride co-treated with Furaldehyde] results in decreased expression of and affects the localization of UPF1 protein (PMID 38598786)
- [Sodium Chloride co-treated with Furaldehyde] results in increased expression of and affects the localization of UPK3BL1 protein (PMID 38598786)
- [Sodium Chloride co-treated with Furaldehyde] results in increased expression of UPK3BL1 protein (PMID 38598786)
- [Sodium Chloride co-treated with Furaldehyde] results in decreased expression of UPP1 protein (PMID 38598786)
- [Sodium Chloride co-treated with Furaldehyde] results in increased expression of and affects the localization of UPP1 protein (PMID 38598786)
- [Sodium Chloride co-treated with Furaldehyde] results in increased expression of and affects the localization of UQCRC1 protein (PMID 38598786)
- [Furaldehyde co-treated with pyrogallol 1,3-dimethyl ether] results in increased expression of UQCRC2 protein (PMID 38598786)
- [Sodium Chloride co-treated with Furaldehyde] results in increased expression of and affects the localization of UQCRC2 protein (PMID 38598786)
- [Furaldehyde co-treated with pyrogallol 1,3-dimethyl ether] results in decreased expression of USO1 protein (PMID 38598786)
- [pyrogallol 1,3-dimethyl ether co-treated with Furaldehyde] results in decreased expression of and affects the localization of USP5 protein (PMID 38598786)
- [Sodium Chloride co-treated with Furaldehyde] results in decreased expression of USP5 protein (PMID 38598786)
- [Sodium Chloride co-treated with Furaldehyde] results in increased expression of and affects the localization of USP5 protein (PMID 38598786)
- [Furaldehyde co-treated with pyrogallol 1,3-dimethyl ether] results in decreased expression of USP9X protein (PMID 38598786)
- [Sodium Chloride co-treated with Furaldehyde] results in decreased expression of USP9X protein (PMID 38598786)
- [Sodium Chloride co-treated with Furaldehyde] results in decreased expression of and affects the localization of VAMP3 protein (PMID 38598786)
- [Sodium Chloride co-treated with Furaldehyde] results in decreased expression of and affects the localization of VAMP8 protein (PMID 38598786)
- [Sodium Chloride co-treated with Furaldehyde] results in decreased expression of and affects the localization of VANGL1 protein (PMID 38598786)
- [pyrogallol 1,3-dimethyl ether co-treated with Furaldehyde] results in decreased expression of and affects the localization of VAPA protein (PMID 38598786)
- [pyrogallol 1,3-dimethyl ether co-treated with Furaldehyde] results in decreased expression of and affects the localization of VAPB protein (PMID 38598786)
- [Sodium Chloride co-treated with Furaldehyde] results in increased expression of VAPB protein (PMID 38598786)
- [Furaldehyde co-treated with pyrogallol 1,3-dimethyl ether] results in decreased expression of VARS1 protein (PMID 38598786)
- [Sodium Chloride co-treated with Furaldehyde] results in decreased expression of VARS1 protein (PMID 38598786)
- [Sodium Chloride co-treated with Furaldehyde] results in increased expression of and affects the localization of VARS1 protein (PMID 38598786)
- [pyrogallol 1,3-dimethyl ether co-treated with Furaldehyde] results in increased expression of and affects the localization of VASP protein (PMID 38598786)
- [Sodium Chloride co-treated with Furaldehyde] results in decreased expression of and affects the localization of VASP protein (PMID 38598786)
- [pyrogallol 1,3-dimethyl ether co-treated with Furaldehyde] results in increased expression of and affects the localization of VAT1 protein (PMID 38598786)
- [Sodium Chloride co-treated with Furaldehyde] results in increased expression of and affects the localization of VAT1 protein (PMID 38598786)
- [Sodium Chloride co-treated with Furaldehyde] results in increased expression of VAT1 protein (PMID 38598786)
- [Sodium Chloride co-treated with Furaldehyde] results in decreased expression of and affects the localization of VCL protein (PMID 38598786)
- [Sodium Chloride co-treated with Furaldehyde] results in increased expression of VCL protein (PMID 38598786)
- [Sodium Chloride co-treated with Furaldehyde] results in decreased expression of and affects the localization of VCP protein (PMID 38598786)
- [Sodium Chloride co-treated with Furaldehyde] results in increased expression of and affects the localization of VDAC3 protein (PMID 38598786)
- [Furaldehyde co-treated with pyrogallol 1,3-dimethyl ether] results in increased expression of VIM protein (PMID 38598786)
- [pyrogallol 1,3-dimethyl ether co-treated with Furaldehyde] results in increased expression of and affects the localization of VIM protein (PMID 38598786)
- [Sodium Chloride co-treated with Furaldehyde] results in increased expression of and affects the localization of VIM protein (PMID 38598786)
- [Sodium Chloride co-treated with Furaldehyde] results in increased expression of VIM protein (PMID 38598786)
- [Furaldehyde co-treated with pyrogallol 1,3-dimethyl ether] results in decreased expression of VPS35 protein (PMID 38598786)
- [Sodium Chloride co-treated with Furaldehyde] results in decreased expression of VPS35 protein (PMID 38598786)
- [Sodium Chloride co-treated with Furaldehyde] results in increased expression of and affects the localization of VPS35 protein (PMID 38598786)
- [pyrogallol 1,3-dimethyl ether co-treated with Furaldehyde] results in decreased expression of and affects the localization of VPS4B protein (PMID 38598786)
- [Furaldehyde co-treated with pyrogallol 1,3-dimethyl ether] results in decreased expression of VSNL1 protein (PMID 38598786)
- [pyrogallol 1,3-dimethyl ether co-treated with Furaldehyde] results in decreased expression of and affects the localization of VWA5A protein (PMID 38598786)
- [Furaldehyde co-treated with pyrogallol 1,3-dimethyl ether] results in decreased expression of WARS1 protein (PMID 38598786)
- [pyrogallol 1,3-dimethyl ether co-treated with Furaldehyde] results in increased expression of and affects the localization of WARS1 protein (PMID 38598786)
- [Sodium Chloride co-treated with Furaldehyde] results in increased expression of and affects the localization of WARS1 protein (PMID 38598786)
- [Furaldehyde co-treated with pyrogallol 1,3-dimethyl ether] results in decreased expression of WDR1 protein (PMID 38598786)
- [Sodium Chloride co-treated with Furaldehyde] results in decreased expression of WDR1 protein (PMID 38598786)
- [Sodium Chloride co-treated with Furaldehyde] results in increased expression of and affects the localization of WDR1 protein (PMID 38598786)
- [Sodium Chloride co-treated with Furaldehyde] results in decreased expression of and affects the localization of WDR44 protein (PMID 38598786)
- [Sodium Chloride co-treated with Furaldehyde] results in decreased expression of XPO1 protein (PMID 38598786)
- [Furaldehyde co-treated with pyrogallol 1,3-dimethyl ether] results in decreased expression of XRCC5 protein (PMID 38598786)
- [pyrogallol 1,3-dimethyl ether co-treated with Furaldehyde] results in increased expression of and affects the localization of XRCC5 protein (PMID 38598786)
- [Sodium Chloride co-treated with Furaldehyde] results in decreased expression of XRCC5 protein (PMID 38598786)
- [Sodium Chloride co-treated with Furaldehyde] results in increased expression of and affects the localization of XRCC5 protein (PMID 38598786)
- [Furaldehyde co-treated with pyrogallol 1,3-dimethyl ether] results in decreased expression of XRCC6 protein (PMID 38598786)
- [Sodium Chloride co-treated with Furaldehyde] results in decreased expression of and affects the localization of YAP1 protein (PMID 38598786)
- [Furaldehyde co-treated with pyrogallol 1,3-dimethyl ether] results in decreased expression of YARS1 protein (PMID 38598786)
- [Sodium Chloride co-treated with Furaldehyde] results in decreased expression of YARS1 protein (PMID 38598786)
- [Sodium Chloride co-treated with Furaldehyde] results in increased expression of and affects the localization of YARS1 protein (PMID 38598786)
- [pyrogallol 1,3-dimethyl ether co-treated with Furaldehyde] results in increased expression of and affects the localization of YBX3 protein (PMID 38598786)
- [Sodium Chloride co-treated with Furaldehyde] results in decreased expression of and affects the localization of YBX3 protein (PMID 38598786)
- [Sodium Chloride co-treated with Furaldehyde] results in increased expression of YBX3 protein (PMID 38598786)
- [Sodium Chloride co-treated with Furaldehyde] results in decreased expression of and affects the localization of YES1 protein (PMID 38598786)
- [Sodium Chloride co-treated with Furaldehyde] results in decreased expression of and affects the localization of YTHDF2 protein (PMID 38598786)
- [Sodium Chloride co-treated with Furaldehyde] results in increased expression of YWHAE protein (PMID 38598786)
- [Sodium Chloride co-treated with Furaldehyde] results in increased expression of and affects the localization of YWHAG protein (PMID 38598786)
- [Sodium Chloride co-treated with Furaldehyde] results in increased expression of YWHAG protein (PMID 38598786)
- [Sodium Chloride co-treated with Furaldehyde] results in increased expression of and affects the localization of YWHAH protein (PMID 38598786)
- [Sodium Chloride co-treated with Furaldehyde] results in increased expression of YWHAH protein (PMID 38598786)
- [Sodium Chloride co-treated with Furaldehyde] results in increased expression of and affects the localization of YWHAQ protein (PMID 38598786)
- [Sodium Chloride co-treated with Furaldehyde] results in increased expression of and affects the localization of YWHAZ protein (PMID 38598786)
- [Sodium Chloride co-treated with Furaldehyde] results in increased expression of YWHAZ protein (PMID 38598786)
- [Sodium Chloride co-treated with Furaldehyde] results in decreased expression of and affects the localization of ZDHHC5 protein (PMID 38598786)
- [pyrogallol 1,3-dimethyl ether co-treated with Furaldehyde] results in decreased expression of and affects the localization of ZNF185 protein (PMID 38598786)
- [Sodium Chloride co-treated with Furaldehyde] results in decreased expression of ZNF185 protein (PMID 38598786)
- [pyrogallol 1,3-dimethyl ether co-treated with Furaldehyde] results in decreased expression of and affects the localization of ZYX protein (PMID 38598786)
- [Sodium Chloride co-treated with Furaldehyde] results in decreased expression of and affects the localization of ZYX protein (PMID 38598786)
- [Sodium Chloride co-treated with Furaldehyde] results in increased expression of ZYX protein (PMID 38598786)

Effects on cell and tissue processes:
- Furaldehyde results in increased cornification, in Keratinocytes, Cells, Cultured (PMID 38598786)
- [Calcium co-treated with Furaldehyde] results in increased protein-glutamine gamma-glutamyltransferase activity, in Keratinocytes, Cells, Cultured (PMID 38598786)
- Furaldehyde results in increased protein-glutamine gamma-glutamyltransferase activity, in Keratinocytes, Cells, Cultured (PMID 38598786)
- Furaldehyde results in increased protein-glutamine gamma-glutamyltransferase activity, in HEK293 Cells (PMID 38598786)
- Furaldehyde affects regulation of respiratory gaseous exchange, in Lung (PMID 25108490)
